Reaction: D-Fructose <-> D-Fructose (SABIO-RK)

Saccharum officinarum: enzyme. Source: Analysis of sucrose accumulation in the sugar cane culm on the basis of in vitro kinetic data (PMID 11513743).
  D-Fructose => D-Fructose; tissue stem; rate law Michaelis-Menten with product inhibition; Vmax 4.767e-06 M s^-1, concentration(D-Fructose) 0.005 M, Km(D-Fructose) 0.001 M, volume 1 l, Km(D-Fructose) 0.0002 M, concentration(D-Fructose) 0.001 M